Pathway figure: Regulation of the HIF pathway by oxygen dependant and independent mechanisms (a) Under normoxia, prolyl hydroxylase domain proteins use oxygen and Alpha-ketoglutarate as substrates to hydroxylate conserved proline residues on HIFA subunits
Paper: Inhibition of the hypoxia-inducible factor pathway by a G-quadruplex binding small molecule. Sarah J. Welsh, et al. Sci Rep. 2013;3:2799. PMC3810677, F1
Text mining of the figure suggests these Homo sapiens genes: MTOR, EDN1, ANGPTL4, RACK1, VHL

Caption: Regulation of the HIF pathway by oxygen dependant and independent mechanisms (a) Under normoxia, prolyl hydroxylase domain proteins use oxygen and α-ketoglutarate as substrates to hydroxylate conserved proline residues on HIF-α subunits. This allows binding of the VHL protein which recruits an ubiquitin ligase complex via Elongin C, leading to HIF-α ubiquitination and proteosomal degradation. Oxygen-independent control of HIF is mediated by RACK1 which also recruits Elongin C and directs the HIF-α subunits to the proteasome. PI3K/AKT/mTOR and MAPK pathways can increase translation of HIF-α mRNA in an oxygen-independent manner. In hypoxia, stabilised HIF-α subunits dimerise with HIF-β subunits enabling interaction with HREs in a wide range of gene promoters in the nucleus. The resulting pattern of transcription drives cellular responses to hypoxia such as angiogenesis and metabolic reprogramming, and can up-regulate the expression of multiple genes that contribute to cancer progression through survival, metastasis and invasion. (b) Structure of CL67.
